DGKG, diacylglycerol kinase, gamma 90kDa (Homo sapiens)

Lipid-related gene in the LIPID MAPS Proteome Database (LMP001921). Gene ID 1608. UniProt P49619.

Synonyms: DAGK3; DGK-GAMMA
Alternate names: diacylglycerol kinase gamma; DAG kinase gamma; diglyceride kinase gamma; diacylglyerol kinase gamma
Map Location: 3q27.2-q27.3
EC Number: 2.7.1.107
Summary: This gene encodes an enzyme that is a member of the type I subfamily of diacylglycerol kinases, which are involved in lipid metabolism. These enzymes generate phosphatidic acid by catalyzing the phosphorylation of diacylglycerol, a fundamental lipid second messenger that activates numerous proteins, including protein kinase C isoforms, Ras guanyl nucleotide-releasing proteins and some transient receptor potential channels. Diacylglycerol kinase gamma has been implicated in cell cycle regulation and in the negative regulation of macrophage differentiation in leukemia cells. Multiple transcript variants encoding different isoforms have been found for this gene. [provided by RefSeq, Jul 2008]
Catalytic Activity: ATP + 1,2-diacyl-sn-glycerol = ADP + 1,2- diacyl-sn-glycerol 3-phosphate.
Enzyme Regulation: Requires phosphatidylserine for maximal activity.
Function: Reverses the normal flow of glycerolipid biosynthesis by phosphorylating diacylglycerol back to phosphatidic acid.
Similarity: Belongs to the eukaryotic diacylglycerol kinase family.
Similarity: Contains 1 DAGKc domain. {ECO
Similarity: Contains 2 EF-hand domains. {ECO
Similarity: Contains 2 phorbol-ester/DAG-type zinc fingers.
Subcellular Location: Cytoplasm. Membrane. Note=Can be loosely bound to the membranes.
Tissue Specificity: Predominantly expressed in retina and in a much lesser extent in the brain. Other tissues contain extremely low levels of DGK-gamma.
KEGG pathways: Glycerolipid metabolism; Glycerophospholipid metabolism; Metabolic pathways
Reactome pathways: GPCR downstream signaling
GO function: ATP binding (IEA); calcium ion binding (IEA); diacylglycerol kinase activity (TAS); NAD+ kinase activity (IEA)
GO process: blood coagulation (TAS); intracellular signal transduction (IEA); neuron development (IEA); platelet activation (TAS); protein kinase C-activating G-protein coupled receptor signaling pathway (IEA); signal transduction (TAS)
GO component: cytoplasm (IEA); intracellular membrane-bounded organelle (IDA); plasma membrane (IDA)
Domains: ATP-NAD kinase-like domain; Diacylglycerol kinase type I, N-terminal; Diacylglycerol kinase, accessory domain; Diacylglycerol kinase, catalytic domain; EF-Hand 1, calcium-binding site; EF-hand domain; EF-hand domain pair; Protein kinase C-like, phorbol ester/diacylglycerol-binding domain